mannitol degradation I (MetaCyc pathway; reactions matched in BKMS-react)

- mannitol-1-phosphate 5-dehydrogenase (EC 1.1.1.17) [Escherichia coli K-12 mtlD; Bacillus subtilis subsp. subtilis str. 168 mtlD]: D-mannitol 1-phosphate + NAD+ = D-fructose 6-phosphate + NADH + H+
   note: natural substrates
   ids: KEGG R00758,R02703; MetaCyc MANNPDEHYDROG-RXN; SABIO-RK 1115; BRENDA BR36702
Gene names in square brackets are Swiss-Prot proteins with that EC number.